Receptor: dpr10
Organism: Drosophila melanogaster

Ligands in cell-cell communication lists:
1. DIP-alpha: listed by FlyPhoneDB2; other; high rank; annotation
2. DIP-beta: listed by FlyPhoneDB2; other; high rank; annotation
3. DIP-lambda: listed by FlyPhoneDB2; other; high rank; annotation